Biosynthesis of lipopolysaccharide in Aeromonas piscicola

Organism: Aeromonas piscicola (NCBI taxon 600645)
Biosynthetic class: saccharide
Locus: EU296246.1
Annotation: completeness unknown, quality questionable.

Compounds
lipopolysaccharide

Genes, in cluster order
hldD (ACA14473.1; 319 aa, + strand): HldD. predicted role: biosynthetic, additional; domain order NAD_binding_4
wahA (ACA14474.1; 586 aa, + strand): WahA. predicted role: biosynthetic, additional
waaL (ACA14475.1; 403 aa, + strand): WaaL. predicted role: biosynthetic, additional; domains Wzy_C
wahB (ACA14476.1; 221 aa, + strand): WahB
wahC (ACA14477.1; 342 aa, + strand): WahC
wahD (ACA14478.1; 370 aa, + strand): WahD. predicted role: biosynthetic, additional; domains Glyco_transf_9
wahE (ACA14479.1; 355 aa, - strand): WahE. predicted role: biosynthetic, additional; domains Glyco_transf_9

References: PMID 18310345